Bean1 (MGI:MGI:1929597)
GO-CAM causal activity model. Organism: Mus musculus.

Annotated activities:
- Bean1 has no recorded biological process [no data found: GO_REF:0000015]
- Bean1 has protein binding; input Nedd4 [physical interaction: PMID 11042109]
Other statements:
- Bean1 has no recorded location [no data found: GO_REF:0000015]